Organism: Rhodospirillales
Source: RegPrecise 3
Regulator type: Transcription factor
Regulation mode: repressor
Genomes: Gluconacetobacter diazotrophicus PAl 5 (3 genes); Azospirillum sp. B510 (1 genes); Rhodospirillum rubrum ATCC 11170 (3 genes); Magnetospirillum magnetotacticum MS-1 (1 genes); Gluconobacter oxydans 621H (2 genes); Magnetospirillum magneticum AMB-1 (1 genes); Granulibacter bethesdensis CGDNIH1 (3 genes); Rhodospirillum centenum SW (3 genes); Acetobacter pasteurianus IFO 3283-01 (2 genes)
Most common sites: ACACAATATGATGTGA, CCGCGATATGTAGGGG, CCACAATATACAGTGG, CCACAATATCTAGCAG, AAGCTAGATCTTGTGG, CCACAATATCCGGGGC

Regulated gene orthologs, most conserved first:
- nrdA (Ribonucleotide reductase of class Ia (aerobic), alpha subunit (EC 1.17.4.1)): 6 of 9 genomes (Gdia_0051, Rru_A1444, GOX1993, GbCGDNIH1_0887, RC1_3477, APA01_10600)
- nrdB (Ribonucleotide reductase of class Ia (aerobic), beta subunit (EC 1.17.4.1)): 6 of 9 genomes (Gdia_0052, Rru_A1445, GOX1994, GbCGDNIH1_0888, RC1_3496, APA01_10610)
- nrdJ (Ribonucleotide reductase of class II (coenzyme B12-dependent) (EC 1.17.4.1)): 6 of 9 genomes (Gdia_1112, AZL_002950, Rru_A2441, amb2746, GbCGDNIH1_1737, RC1_0921)
- nrdJ1 (Ribonucleotide reductase of class II (coenzyme B12-dependent) (EC 1.17.4.1)): 1 of 9 genomes (Magn03007767)

Regulog: NrdR - Rhodospirillales
Biological process: Deoxyribonucleotide biosynthesis
Effector: Deoxyribonucleotides
Regulator family: NrdR
